Richards2016 - Genome-scale metabolic reconstruction of Methanococcus maripaludis (iMR539) (BioModels BIOMD0000001099): Glycine Biosynthesis
Organism: Methanococcus maripaludis
2 reactions and 1 gene.

reaction | equation | compartment | EC | gene rule | PMID
rxn01068[c0]: L-Threonine:NAD+ oxidoreductase | L-Threonine + NAD => H+ + NADH + L-2-Amino-acetoacetate | cytosol | 1.1.1.103 | - | -
rxn00274[c0]: Succinyl-CoA:glycine C-succinyl-transferase(decarboxylating) | CoA + L-2-Amino-acetoacetate => Acetyl-CoA + Glycine | cytosol | 2.3.1.29, 2.3.1.37 | MMP1574 | -